4H-thieno(3,2-b)pyrrole-5-carboxylic acid
Sus scrofa, Comparative Toxicogenomics Database, MeSH C539256

4H-thieno(3,2-b)pyrrole-5-carboxylic acid results in decreased activity of protein:
- DAO (PMID 20952482)
